Organism: Bacillus thuringiensis (strain Al Hakam)

Sub-pathway: 5-aminolevulinate from L-glutamyl-tRNA(Glu)
Step 1 of 2: Glutamyl-tRNA reductase, gene hemA (BALH_4059), UniProt A0RJ83, EC 1.2.1.70
  (S)-4-amino-5-oxopentanoate + tRNA(Glu) + NADP(+) = L-glutamyl-tRNA(Glu) + NADPH + H(+) [RHEA:12344]
  Function: Catalyzes the NADPH-dependent reduction of glutamyl-tRNA(Glu) to glutamate 1-semialdehyde (GSA).
  Evidence for the pathway: by sequence model
Step 2 of 2: Glutamate-1-semialdehyde 2,1-aminomutase 1, gene hemL1 (BALH_0464), UniProt A0R9G6, EC 5.4.3.8
  (S)-4-amino-5-oxopentanoate = 5-aminolevulinate [RHEA:14265]
  Cofactors: pyridoxal 5'-phosphate
  Location: Cytoplasm
  Evidence for the pathway: by sequence model
Step 2 of 2: Glutamate-1-semialdehyde 2,1-aminomutase 2, gene hemL2 (BALH_4054), UniProt A0RJ78, EC 5.4.3.8
  (S)-4-amino-5-oxopentanoate = 5-aminolevulinate [RHEA:14265]
  Cofactors: pyridoxal 5'-phosphate
  Location: Cytoplasm
  Evidence for the pathway: by sequence model

Sub-pathway: coproporphyrinogen-III from 5-aminolevulinate
Step 2 of 4: Porphobilinogen deaminase, gene hemC (BALH_4057), UniProt A0RJ81, EC 2.5.1.61
  4 porphobilinogen + H2O = hydroxymethylbilane + 4 NH4(+) [RHEA:13185]
  Cofactors: dipyrromethane
  Evidence for the pathway: by sequence model
Step 4 of 4: Uroporphyrinogen decarboxylase, gene hemE (BALH_0950), UniProt A0RAS3, EC 4.1.1.37
  uroporphyrinogen III + 4 H(+) = coproporphyrinogen III + 4 CO2 [RHEA:19865]
  Location: Cytoplasm
  Function: Catalyzes the decarboxylation of four acetate groups of uroporphyrinogen-III to yield coproporphyrinogen-III.
  Evidence for the pathway: by sequence model

Pathway: protoporphyrin-IX biosynthesis (porphyrin-containing compound metabolism) in Bacillus thuringiensis (strain Al Hakam).
